Organism: Bacillus subtilis 168
Source: SubtiWiki

Genes in order:
1. ykvP (BSU_13780): unknown
2. ykzQ (BSU_13789): unknown
3. ykvQ (BSU_13790): unknown

Sigma factor: sigK

Operon: ykvP to ykvQ operon
